MNXR195188: laccase

Reaction: Oxidized osmium complex (MNXM1137486) + 2 H2O (WATER) = Osmium complex (MNXM1137487) + O2 (MNXM735438)
Not balanced or not checked.
EC numbers: 1.10.3.2 (laccase)

The same reaction in each source database:
- SABIO-RK 15804: O2 + Osmium complex = 2 H2O + Oxidized osmium complex
